Reactions recorded in ECMDB (Escherichia coli K-12 MG1655)

Ribose-1-phosphate + Adenosine triphosphate => Hydrogen ion + Ribose 1,5-bisphosphate + ADP; enzyme: monomer0-702
a phospholipid + KDO2-Lipid A => a glycerol ester + Hepta-acylated KDO2-lipid A; enzyme: cplx0-1581
Hydrogen ion + Pyruvic acid + Acetaldehyde => acetoin + Carbon dioxide; enzyme: pyruvoxid-cplx
Pyruvic acid + Water + a ubiquinone => Carbon dioxide + a ubiquinol + Acetic acid; enzyme: pyruvoxid-cplx
Glutathione + Adenosine triphosphate + Water => Glutathione + ADP + Phosphate + Hydrogen ion; enzyme: abc-6-cplx
L-Cysteine + Adenosine triphosphate + Water => L-Cysteine + ADP + Phosphate + Hydrogen ion; enzyme: abc-6-cplx
Phosphoenolpyruvic acid + Ascorbic acid => L-Ascorbate 6-phosphate + Pyruvic acid; enzyme: eiisga
Phosphoenolpyruvic acid + 2(alpha-D-Mannosyl)-D-glycerate => 2(alpha-D-Mannosyl-6-phosphate)-D-glycerate + Pyruvic acid; enzyme: cplx-163
Hydrogen ion => Hydrogen (gas); enzyme: cplx0-250
NAD(P)H + Cr6+ + Oxygen => NAD(P)+ + Cr3+ + Hydrogen peroxide; enzyme: cplx0-3121
menadiol + Oxygen => Hydrogen ion + menadione + Superoxide anion; enzyme: cplx0-3141
Dihydroxyacetone + Phosphoenolpyruvic acid => Dihydroxyacetone phosphate + Pyruvic acid (PMID 21988831); enzyme: b1200 and b1199 and b1198 and b2415 and b2416
Fructoselysine <=> Fructoselysine; enzyme: cplx0-3861
Guanosine diphosphate mannose + Water => Hydrogen ion + Guanosine monophosphate + D-Mannose 1-phosphate; enzyme: cplx0-3971
Adenosine triphosphate + Water + D-Galactose => ADP + D-Galactose + Hydrogen ion + Phosphate (PMID 21988831); enzyme: b2149 and b2150 and b2148
Adenosine triphosphate + Water + D-Glucose => ADP + D-Glucose + Hydrogen ion + Phosphate (PMID 21988831); enzyme: b2149 and b2150 and b2148
Adenosine triphosphate + Water + D-Galactose => ADP + D-Galactose + Hydrogen ion + Phosphate (PMID 21988831); enzyme: b4231 and b4227 and b4485 and b4230
Adenosine triphosphate + Water + Ribose => ADP + Hydrogen ion + Phosphate + Ribose (PMID 21988831); enzyme: b4231 and b4227 and b4485 and b4230
D-Alanine + Pyridoxal 5'-phosphate <=> Pyruvic acid + Pyridoxamine 5'-phosphate; enzyme: glyohmetrans-cplx
DL-allothreonine <=> Acetaldehyde + Glycine; enzyme: glyohmetrans-cplx
2-trans,5-cis-tetradecadienoyl-CoA <=> 3,5-Tetradecadienoyl-CoA; enzyme: fadb-cplx
2-trans,5-cis-tetradecadienoyl-CoA + Water => 3-hydroxy-5-cis-tetradecenoyl-CoA; enzyme: fadb-cplx
NAD + a (3S)-3-hydroxyacyl-CoA => NADH + a 3-oxoacyl-CoA + Hydrogen ion; enzyme: fadb-cplx
peptidoglycan tetrapeptide, glycan chain 2 + peptidoglycan tetrapeptide, glycan chain 1 => peptidoglycan DAP-DAP crosslink + D-Alanine; enzyme: g6904-monomer
peptidoglycan tetrapeptide, glycan chain 2 + peptidoglycan tetrapeptide, glycan chain 1 => peptidoglycan DAP-DAP crosslink + D-Alanine; enzyme: eg11253-monomer
4,5-Dihydroxy-2,3-pentanedione + Adenosine triphosphate => Hydrogen ion + P-DPD + ADP; enzyme: g6798-monomer
Adenosine triphosphate + Water + L-Alanine-D-glutamate-meso-2,6-diaminoheptanedioate-D-alanine => L-Alanine-D-glutamate-meso-2,6-diaminoheptanedioate-D-alanine + ADP + Hydrogen ion + Phosphate (PMID 21988831); enzyme: b1243 and b1244 and b1245 and b1246 and b1247
curcumin + NADPH + Hydrogen ion => dihydrocurcumin + NADP; enzyme: cplx0-7927
dihydrocurcumin + NADPH + Hydrogen ion => tetrahydrocurcumin + NADP; enzyme: cplx0-7927
isoguanine + Water => Xanthine + Ammonia; enzyme: cplx0-7932
Water + Cytosine => Ammonia + Uracil; enzyme: cplx0-7932
α-D-ribose-1,2-cyclic-phosphate-5-phosphate + Water => Hydrogen ion + Ribose 1,5-bisphosphate; enzyme: cplx0-7936
Methylphosphonate + Adenosine triphosphate => α-D-ribose-1-methylphosphonate-5-triphosphate + Adenine; enzyme: cplx0-7958
α-D-ribose-1-methylphosphonate-5-triphosphate + Water => Hydrogen ion + α-D-ribose-1-methylphosphonate-5-phosphate + Pyrophosphate; enzyme: eg10722-monomer
Hydrogen ion + α-D-ribose-1-methylphosphonate-5-phosphate + S-Adenosylmethionine => α-D-ribose-1,2-cyclic-phosphate-5-phosphate + methane + 5'-Deoxyadenosine + L-Methionine; enzyme: eg10719-monomer
Indole + L-Serine => Water + L-Tryptophan (R00674; PMID 21988831); enzyme: b1260 and b1261
Tetrahydrothiophene 1-oxide + a reduced electron acceptor => Tetrahydrothiophene + an oxidized electron acceptor + Water; enzyme: thtoreduct-monomer
Arbutin + Phosphoenolpyruvic acid => Arbutin 6-phosphate + Pyruvic acid; enzyme: cplx-154
Phosphoenolpyruvic acid + Salicin => Salicin 6-phosphate + Pyruvic acid; enzyme: cplx-154
Arbutin + Phosphoenolpyruvic acid => Arbutin 6-phosphate + Pyruvic acid; enzyme: cplx-153
Phosphoenolpyruvic acid + Salicin => Salicin 6-phosphate + Pyruvic acid; enzyme: cplx-153
Phosphoenolpyruvic acid + Cellobiose => Cellobiose-6-phosphate + Pyruvic acid; enzyme: cplx-153
Phosphoenolpyruvic acid + b-D-Glucose => Glucose 6-phosphate + Pyruvic acid; enzyme: cplx-165
N-Acetylmannosamine + Phosphoenolpyruvic acid => N-Acetyl-D-mannosamine 6-phosphate + Pyruvic acid; enzyme: cplx-165
D-fructose + Phosphoenolpyruvic acid => Fructose 6-phosphate + Pyruvic acid; enzyme: cplx-165
D-Mannose + Phosphoenolpyruvic acid => Mannose 6-phosphate + Pyruvic acid; enzyme: cplx-165
Phosphoenolpyruvic acid + N-Acetyl-D-glucosamine => N-Acetyl-D-Glucosamine 6-Phosphate + Pyruvic acid; enzyme: cplx-165
Glucosamine + Phosphoenolpyruvic acid => Glucosamine 6-phosphate + Pyruvic acid; enzyme: cplx-165
Phosphoenolpyruvic acid + b-D-Glucose => Glucose 6-phosphate + Pyruvic acid; enzyme: cplx-157
β-D-galactofuranose + Adenosine triphosphate + Water => β-D-galactofuranose + ADP + Phosphate + Hydrogen ion; enzyme: abc-46-cplx
Adenosine triphosphate + D-Galactose + Water => ADP + Phosphate + D-Galactose + Hydrogen ion; enzyme: abc-46-cplx
α-D-galactofuranose + Adenosine triphosphate + Water => α-D-galactofuranose + Phosphate + ADP + Hydrogen ion; enzyme: abc-46-cplx
Deoxyuridine + Phosphate <=> deoxyribose-1-phosphate + Uracil; enzyme: deoa-cplx
Thymidine + Phosphate <=> deoxyribose-1-phosphate + Thymine; enzyme: deoa-cplx
a lipopolysaccharide + Water + Adenosine triphosphate => a lipopolysaccharide + Phosphate + ADP + Hydrogen ion; enzyme: cplx0-7704
Hydrogen ion + Water + Adenosine triphosphate <=> Hydrogen ion + Phosphate + ADP; enzyme: atpsyn-cplx
Water + a macrolide antibiotic + Adenosine triphosphate => a macrolide antibiotic + Phosphate + ADP; enzyme: trans-200-cplx
NADP + NADH + Hydrogen ion => NADPH + NAD + Hydrogen ion; enzyme: pyrnutranshydrogen-cplx
NADP + Gluconic acid <=> Hydrogen ion + 2-Dehydro-D-gluconate + NADPH; enzyme: cplx0-235
O-Phospho-4-hydroxy-L-threonine + NAD => Hydrogen ion + NADH + 2-Amino-3-oxo-4-phosphonooxybutyrate; enzyme: cplx0-7847